Vanadium
Danio rerio, Comparative Toxicogenomics Database, MeSH D014639

Vanadium results in increased expression of mRNA:
- pax2a (PMID 32818823)

Interactions in context:
- [Cadmium Chloride co-treated with sodium arsenite co-treated with Vanadium co-treated with lead chloride] results in increased expression of PAX2A mRNA (PMID 32818823)
- [Cadmium Chloride co-treated with Vanadium co-treated with lead chloride] results in increased expression of PAX2A mRNA (PMID 32818823)
- [Glyphosate co-treated with Cadmium Chloride co-treated with sodium arsenite co-treated with Vanadium co-treated with lead chloride] results in increased expression of PAX2A mRNA (PMID 32818823)

Effects on cell and tissue processes:
- [Cadmium Chloride co-treated with sodium arsenite co-treated with Vanadium co-treated with lead chloride] results in increased aerobic respiration, in Embryo, Nonmammalian, Mitochondria (PMID 32818823)
- [Cadmium Chloride co-treated with Vanadium co-treated with lead chloride] results in increased aerobic respiration, in Embryo, Nonmammalian, Mitochondria (PMID 32818823)
- [Glyphosate co-treated with Cadmium Chloride co-treated with sodium arsenite co-treated with Vanadium] results in decreased aerobic respiration, in Embryo, Nonmammalian, Mitochondria (PMID 32818823)
